MNXR153761: 12-Dehydrocholic acid ABC bile acid transporter

Reaction: 12-Dehydrocholic acid [side 1] + H(+) [side 2] + ADP [side 2] + phosphate [side 2] = 12-Dehydrocholic acid [side 2] + ATP [side 2] + H2O [side 2]
Mass and charge balanced. Transport between compartments.

The same reaction in each source database:
- BiGG 12DHCHOLabc (12-Dehydrocholic acid ABC bile acid transporter): ADP C10H12N5O10P2 [cytosol] + H+ [cytosol] + Phosphate [cytosol] + 12-Dehydrocholic acid; 12-Oxodeoxycholic acid; 12oxo-3alpha,7alpha-Dihydroxy-5beta-cholan-24-oic acid [extracellular] = ATP C10H12N5O13P3 [cytosol] + H2O H2O [cytosol] + 12-Dehydrocholic acid; 12-Oxodeoxycholic acid; 12oxo-3alpha,7alpha-Dihydroxy-5beta-cholan-24-oic acid [cytosol]
